MNXR178813: TRANS-RXNAVI-26433.ce.brachyexp.SEDOHEPTULOSE_SEDOHEPTULOSE

Reaction: sedoheptulose [side 1] = sedoheptulose [side 2]
Mass and charge balanced. Transport between compartments.

The same reaction in each source database:
- ModelSEED rxn29489 (TRANS-RXNAVI-26433.ce.brachyexp.SEDOHEPTULOSE_SEDOHEPTULOSE): Volemulose [outside] = Volemulose [inside]
